Kinetic measurements of one enzymatic reaction
Bacillus subtilis: phosphatidate cytidylyltransferase (EC 2.7.7.41).
  - forward direction; rate law Noncompetitive inhibition; pH 7.5, 25 °C; concentration(Mg2+) 0.006 M, concentration(K+) 0.1 M, concentration(1,2-Diacyl-sn-glycerol 3-phosphate) 0.0006 M, concentration(CTP) 0.00015 to 0.0008 M, concentration(unknown compound) 0.375 mg/ml, Ki(CMP) 0.0056 M, concentration(CMP) 0 to 0.005 M
Bacillus subtilis: phosphatidate cytidylyltransferase (EC 2.7.7.41), cdsA (O31752). Source: Specific inhibition of phosphatidate cytidylyltransferase from Bacillus subtilis membranes by cytidine monophosphate (PMID 6311276).
  - forward direction; activated by Mg2+, K+; rate law Ping Pong; pH 7.5, 25 °C; concentration(unknown compound) 0.375 mg/ml, Km(1,2-Diacyl-sn-glycerol 3-phosphate) 0.0003 M, concentration(K+) 0.1 M, concentration(1,2-Diacyl-sn-glycerol 3-phosphate) 0.0001 to 0.001 M, concentration(Mg2+) 0.006 M, concentration(CTP) 0.00045 M
  - forward direction; activated by K+, Mg2+; rate law Ping Pong; pH 7.5, 25 °C; concentration(CTP) 0.00015 to 0.0008 M, concentration(Mg2+) 0.006 M, concentration(1,2-Diacyl-sn-glycerol 3-phosphate) 0.00015 to 0.0009 M, concentration(unknown compound) 0.375 mg/ml, Km(CTP) 0.00026 M, concentration(K+) 0.1 M
  - forward direction; activated by Mg2+, K+; rate law Competitive product inhibition; pH 7.5, 25 °C; concentration(CTP) 0.00015 to 0.001 M, concentration(1,2-Diacyl-sn-glycerol 3-phosphate) 0.0006 M, Ki(Diphosphate) 0.00075 M, concentration(K+) 0.1 M, concentration(Mg2+) 0.006 M, concentration(Diphosphate) 0 to 0.005 M, concentration(unknown compound) 0.375 mg/ml

Reaction: CTP + 1,2-Diacyl-sn-glycerol 3-phosphate <-> Diphosphate + CDP-1,2-diacylglycerol (SABIO-RK)